Organism: Escherichia coli O9:H4 (strain HS)

Sub-pathway: N-acetyl-alpha-D-glucosamine 1-phosphate from alpha-D-glucosamine 6-phosphate (route II)
Step 2 of 2: Bifunctional protein GlmU, gene glmU (EcHS_A3945), UniProt A8A6J2, EC 2.7.7.23, 2.3.1.157
  alpha-D-glucosamine 1-phosphate + acetyl-CoA = N-acetyl-alpha-D-glucosamine 1-phosphate + CoA + H(+) [RHEA:13725]
  N-acetyl-alpha-D-glucosamine 1-phosphate + UTP + H(+) = UDP-N-acetyl-alpha-D-glucosamine + diphosphate [RHEA:13509]
  Cofactors: Mg(2+)
  Location: Cytoplasm
  Function: Catalyzes the last two sequential reactions in the de novo biosynthetic pathway for UDP-N-acetylglucosamine (UDP-GlcNAc). The C-terminal domain catalyzes the transfer of acetyl group from acetyl coenzyme A to glucosamine-1-phosphate (GlcN-1-P) to produce N-acetylglucosamine-1-phosphate (GlcNAc-1-P), which is converted into UDP-GlcNAc by the transfer of uridine 5-monophosphate (from uridine 5-triphosphate), a reaction catalyzed by the N-terminal domain.
  Evidence for the pathway: by sequence model

Sub-pathway: UDP-N-acetyl-alpha-D-glucosamine from N-acetyl-alpha-D-glucosamine 1-phosphate
Step 1 of 1: Bifunctional protein GlmU, gene glmU (EcHS_A3945), UniProt A8A6J2, EC 2.7.7.23, 2.3.1.157
  alpha-D-glucosamine 1-phosphate + acetyl-CoA = N-acetyl-alpha-D-glucosamine 1-phosphate + CoA + H(+) [RHEA:13725]
  N-acetyl-alpha-D-glucosamine 1-phosphate + UTP + H(+) = UDP-N-acetyl-alpha-D-glucosamine + diphosphate [RHEA:13509]
  Cofactors: Mg(2+)
  Location: Cytoplasm
  Function: Catalyzes the last two sequential reactions in the de novo biosynthetic pathway for UDP-N-acetylglucosamine (UDP-GlcNAc). The C-terminal domain catalyzes the transfer of acetyl group from acetyl coenzyme A to glucosamine-1-phosphate (GlcN-1-P) to produce N-acetylglucosamine-1-phosphate (GlcNAc-1-P), which is converted into UDP-GlcNAc by the transfer of uridine 5-monophosphate (from uridine 5-triphosphate), a reaction catalyzed by the N-terminal domain.
  Evidence for the pathway: by sequence model

Pathway: UDP-N-acetyl-alpha-D-glucosamine biosynthesis (nucleotide-sugar biosynthesis) in Escherichia coli O9:H4 (strain HS).
